Pathway: glycolate biosynthesis
Organism: Escherichia coli O6:H1 (strain CFT073 / ATCC 700928 / UPEC)

Class: Organic acid metabolism

Sub-pathway: glycolate from 2-phosphoglycolate
Step 1 of 1: Phosphoglycolate phosphatase, gene c4155, UniProt Q8FCW0, EC 3.1.3.18
  2-phosphoglycolate + H2O = glycolate + phosphate [RHEA:14369]
  Cofactors: Mg(2+), chloride
  Function: Specifically catalyzes the dephosphorylation of 2-phosphoglycolate. Is involved in the dissimilation of the intracellular 2-phosphoglycolate formed during the DNA repair of 3'-phosphoglycolate ends, a major class of DNA lesions induced by oxidative stress.
  Evidence for the pathway: by sequence model
